Reaction: H2O + Arg-Pro-4-Nitroanilide <-> 4-Nitroaniline + Arg-Pro (SABIO-RK)

Homo sapiens: dipeptidyl-peptidase IV (EC 3.4.14.5), DPP8 (Q6V1X1). Source: Purification and characterization of human prolyl dipeptidase DPP8 in Sf9 insect cells (PMID 15039077).
  Arg-Pro-4-Nitroanilide + H2O => Arg-Pro + 4-Nitroaniline; tissue liver; rate law Michaelis-Menten; recombinant; pH 7.5, 25 °C; Km(Arg-Pro-4-Nitroanilide) 0.00031 M, kcat/Km(Arg-Pro-4-Nitroanilide) 4e+04 M^-1 s^-1, kcat 12.8 s^-1, concentration(unknown compound) 1e-08 M, concentration(Arg-Pro-4-Nitroanilide) 0.00016 to 0.0016 M
Lactococcus lactis subsp. cremoris: dipeptidyl-peptidase IV (EC 3.4.14.5). Source: Catalytic properties of X-prolyl dipeptidyl aminopeptidase from Lactococcus lactis subsp. cremoris nTR (PMID 1369485).
  H2O + Arg-Pro-4-Nitroanilide => Arg-Pro + 4-Nitroaniline; rate law Michaelis-Menten; pH 8, 37 °C; kcat/Km(Arg-Pro-4-Nitroanilide) 1.4e+06 M^-1 s^-1, concentration(unknown compound) 0.00046 M, kcat 181 s^-1, concentration(Arg-Pro-4-Nitroanilide) 5e-05 to 0.0008 M, Km(Arg-Pro-4-Nitroanilide) 0.00013 M